dibenzo(a,i)pyrene
Homo sapiens, Comparative Toxicogenomics Database, MeSH C021146

Interactions in context:
- [dibenzo(a,i)pyrene co-treated with Ionomycin co-treated with Tetradecanoylphorbol Acetate] results in decreased expression of IFNG mRNA (PMID 29594315)
- [dibenzo(a,i)pyrene co-treated with Ionomycin co-treated with Tetradecanoylphorbol Acetate] results in decreased expression of IL2 mRNA (PMID 29594315)
